# Ajmaline (JP18)
KEGG drug D00199

Properties
  Formula: C20H26N2O2
  Exact mass: 326.1994
  Mol weight: 326.43
  Source: Rauvolfia serpentina

Efficacy
  Antiarrhythmic, Sodium channel blocker

Targets
  SCN1A
  SCN2A
  SCN3A
  SCN4A
  SCN5A
  SCN8A
  SCN9A
  SCN10A
  SCN11A

Pathways of the targets
  Adrenergic signaling in cardiomyocytes (hsa04261)
  Dopaminergic synapse (hsa04728)

Metabolism
  Enzyme: CYP2D6

Interactions
  DDI search

Class
  Cardiovascular agent
  DG01653  Antiarrhythmics
  DG01652  Class I antiarrhythmic agent
  DG01649  Class Ia antiarrhythmic agent
  Metabolizing enzyme substrate
  DG01644  CYP2D6 substrate

Classification
  Anatomical Therapeutic Chemical (ATC) classification > C CARDIOVASCULAR SYSTEM > C01 CARDIAC THERAPY > C01B ANTIARRHYTHMICS, CLASS I AND III > C01BA Antiarrhythmics, class Ia > C01BA05 Ajmaline
  Drug groups > Cardiovascular agent > DG01653  Antiarrhythmics > DG01652  Class I antiarrhythmic agent > DG01649  Class Ia antiarrhythmic agent
  Drug groups > Metabolizing enzyme substrate > DG01644  CYP2D6 substrate
  Target-based classification of drugs > Ion channels > Voltage-gated ion channels > Sodium channels > SCN1A
  Target-based classification of drugs > Ion channels > Voltage-gated ion channels > Sodium channels > SCN2A
  Target-based classification of drugs > Ion channels > Voltage-gated ion channels > Sodium channels > SCN3A
  Target-based classification of drugs > Ion channels > Voltage-gated ion channels > Sodium channels > SCN4A
  Target-based classification of drugs > Ion channels > Voltage-gated ion channels > Sodium channels > SCN5A
  Target-based classification of drugs > Ion channels > Voltage-gated ion channels > Sodium channels > SCN8A
  Target-based classification of drugs > Ion channels > Voltage-gated ion channels > Sodium channels > SCN9A
  Target-based classification of drugs > Ion channels > Voltage-gated ion channels > Sodium channels > SCN10A
  Target-based classification of drugs > Ion channels > Voltage-gated ion channels > Sodium channels > SCN11A
  Drugs listed in the Japanese Pharmacopoeia > Chemicals
  Drug metabolizing enzymes and transporters [br08309.html] > Drug metabolizing enzymes

Comment
  Indole alkaloid
  Same as: C06542
  ATC code: C01BA05

Cross-references
  CAS: 4360-12-7
  PubChem: 7847267
  ChEBI: 28462
  LigandBox: D00199
  NIKKAJI: J15.133E
